# ITIH
Organism: Homo sapiens
Source: UniProt family, family

Members (6):
ITIH1, ITIH2, ITIH3, ITIH4, ITIH5, ITIH6